Organism: Pseudomonas aeruginosa PAO1
Location: Cytoplasmic
General function: regulation of transcription, DNA-templated, positive regulation of transcription, DNA-templated
Specific function: DNA binding, sequence-specific DNA binding transcription factor activity, copper ion binding, transcription regulatory region DNA binding

Protein: CueR (cueR, PA4778); also called ybbI